Pentose phosphate pathway in Chloroherpeton thalassium (strain ATCC 35110 / GB-78)

Class: Carbohydrate degradation

Sub-pathway: D-glyceraldehyde 3-phosphate and beta-D-fructose 6-phosphate from D-ribose 5-phosphate and D-xylulose 5-phosphate (non-oxidative stage)
Step 2 of 3: Transaldolase, gene tal (Ctha_1416), UniProt B3QRS6, EC 2.2.1.2
  D-sedoheptulose 7-phosphate + D-glyceraldehyde 3-phosphate = D-erythrose 4-phosphate + beta-D-fructose 6-phosphate [RHEA:17053]
  Location: Cytoplasm
  Evidence for the pathway: by sequence model
